MIBiG BGC0001787: suicin 3908

Organism: Streptococcus suis (NCBI taxon 1307)
Biosynthetic class: ribosomal, RiPP
Locus: KU867867.1
Annotation: completeness unknown, quality questionable.

Compounds
- suicin 3908: bioactivity: antibacterial at 0.47 µg/mL

Genes, in cluster order
- suiA (AOT85879.1; 57 aa, + strand): suicin 3908 precursor. predicted role: biosynthetic, additional; domains L_biotic_A
- suiM (AOT85880.1; 834 aa, + strand): synthetase. predicted role: biosynthetic; domains DUF4135, LANC_like
- suiT (AOT85881.1; 689 aa, + strand): ABC transporter. predicted role: transport; domains Peptidase_C39
- suiF (AOT85882.1; 304 aa, + strand): immunity protein. predicted role: transport
- suiE (AOT85883.1; 239 aa, + strand): immunity protein
- suiG (AOT85884.1; 231 aa, + strand): immunity protein
- suiK (AOT85885.1; 502 aa, + strand): sensor histidine kinase. predicted role: regulatory
- suiR (AOT85886.1; 199 aa, + strand): response regulator. predicted role: regulatory
- suiI (AOT85887.1; 51 aa, + strand): immunity protein

References: PMID 25659110, doi:10.1371/journal.pone.0117245